Inhibition, FoxA2 leads to Down Regulation, CPT1A
Key event relationship 519, AOP-Wiki
Upstream event: Inhibition, FoxA2
Downstream event: Down Regulation, CPT1A

Part of:
- NR1I2 (Pregnane X Receptor, PXR)  activation leading to hepatic steatosis (AOP 60)